ZNF329 (Homo sapiens): relations recorded in Comparative Toxicogenomics Database
Pathway Commons computed the links between genes from records about chemicals. Many just mean that two genes share a chemical or a treatment in the cited papers.

ZNF329 has its state changed by CXCL8 [PMID 25435355, 28238931]; HSPA1A [PMID 25435355, 31730894].
ZNF329 is affected by N(alpha)-methyl-L-tryptophan [PMID 31054353]; aflatoxin B1 [PMID 30157460]; aristolochic acid A [PMID 33212167]; benzo[a]pyrene [PMID 25435355, 27901495, 30157460]; bisphenol A [PMID 25181051, 31601247, 36232920]; cyclosporin A [PMID 20106945, 25562108]; cylindrospermopsin [PMID 24921660]; dicrotophos [PMID 28302478]; disodium selenite [PMID 18175754]; doxorubicin [PMID 29803840]; formaldehyde [PMID 20655997]; gallic acid [PMID 34408198]; geraniol [PMID 27683099]; sodium arsenite [PMID 34032870]; valproic acid [PMID 23179753, 25979313].